Gtf3a (MGI:MGI:1913846)
GO-CAM causal activity model. Organism: Mus musculus.

Annotated activities:
- Gtf3a has DNA binding [direct assay: PMID 11814676]